SEED subsystem: Mycobacterium virulence operon involved in fatty acids biosynthesis

Virulence operon involved in fatty acids biosynthesis

Corresponding Rv# with Functional Role

Rv2245 = 3-oxoacyl-[acyl-carrier-protein] synthase, KASII (EC 2.3.1.41)
Rv2246 = 3-oxoacyl-[acyl-carrier-protein] synthase, KASII (EC 2.3.1.41)
Rv2247 = Propionyl-CoA carboxylase beta chain (EC 6.4.1.3)